Automatic matches of the figure's words to Homo sapiens gene names (unchecked): JUN, FOS, EGFR, MAPK9, STAT1, KRAS, STAT2, STAT4, STAT6, JAK1, STAT3, NRAS, STAT5B, MAPK8, MAPK10, HRAS, STAT5A, MYC, RAF1

Caption: Schema of the EGFR activation pathway. EGFR is the transmembrane protein (green) with intrinsic tyrosine kinase (phosphorylation in yellow) activity that regulates cell growth. Its ligands are EGF, tumor necrosis factor alfa (TNFα) and others (red). Ligand binds to the receptor and initiates the activity of signaling pathways through dimerization of the receptor and autophosphorization of the tyrosine residues in the cytoplasm, which activates other downstream pathways including Janus Kinase (JAK) Signal Transducers and Activators of Transcription (STAT) directly and through phosphatidylinositol 4,5 bisphosphate (PIP2), c-Jun N-Terminal Kinase (JNK) and raf-1. Activation of these pathways leads to activation of STAT, c-Fos, c-Jun, and c-myc transcription factors respectively. These transcription factors regulate gene expression leading to cell cycle progression, proliferation, invasion, angiogenesis and metastasis.
Paper: Antiepidermal Growth Factor Receptor Therapy in Squamous Cell Carcinoma of the Head and Neck. Walid Shaib, et al. J Oncol. 2012;2012:521215. PMC3388373, F1
Pathway figure: Schema of the EGFR activation pathway
